ModelSEED biochemistry: EC 1.8.5

33 reactions.

rxn40041 | sulfide:quinone oxidoreductase | H2S + C15602 <=> Polysulfide + p-Hydroquinone | EC 1.8.5.-; KEGG R10152; not balanced as written (CPDFORMERROR)
rxn40961 | unnamed reaction | H2S + 2 ETR-Quinones + DsrC-L-Cysteine <=> 2 ETR-Quinols + DsrC-trisulfides | EC 1.8.5.M1; MetaCyc RXN-17804
rxn00821 | glutathione:dehydroascorbate oxidoreductase | 2 GSH + Dehydroascorbate <=> L-Ascorbate + H+ + Oxidized glutathione | EC 1.8.5.1; KEGG R01108; MetaCyc 1.8.5.1-RXN; also called DHA reductase; GDOR; Glutathione dehydrogenase (ascorbate); dehydroascorbate reductase
rxn17276 | dehydroascorbate reductase | 2 GSH + Dehydroascorbate <=> L-Ascorbate + H+ + Oxidized glutathione | EC 1.8.5.1; KEGG R01108; MetaCyc 1.8.5.1-RXN; also called DHA reductase; GDOR; Glutathione dehydrogenase (ascorbate); Glutathione:dehydroascorbate oxidoreductase; obsolete duplicate of rxn00821, rxn33425
rxn33425 | Glutathione dehydrogenase (ascorbate) | 2 GSH + Dehydroascorbate <=> L-Ascorbate + H+ + Oxidized glutathione | EC 1.8.5.1; KEGG R01108; MetaCyc 1.8.5.1-RXN; also called DHA reductase; GDOR; Glutathione:dehydroascorbate oxidoreductase; dehydroascorbate reductase; obsolete duplicate of rxn00821, rxn17276
rxn45528 | unnamed reaction | L-Ascorbate + H+ => 2 GSH + Dehydroascorbate | EC 1.8.5.1; MetaCyc 1.8.5.1-RXN; not balanced as written (MI:C:-20/H:-30/N:-6/O:-12/S:-2|CI:2)
rxn04961 | thiosulfate:6-decylubiquinone oxidoreductase | 2 H2S2O3 + Decylubiquinone <=> Tetrathionate + Decylubiquinol | EC 1.8.5.2; KEGG R07177; Rhea 10936, 10937, 10938, 10939
rxn17277 | thiosulfate:quinone oxidoreductase | 2 H2S2O3 + Quinones <=> Tetrathionate + Reduced-Quinones | EC 1.8.5.2; MetaCyc 1.8.5.2-RXN; also called TQO; thiosulfate dehydrogenase (quinone); thiosulfate oxidoreductase, tetrathionate-forming; thiosulfate:6-decylubiquinone oxidoreductase
rxn17322 | thiosulfate:quinone oxidoreductase | 2 H2S2O3 + Quinones <=> Tetrathionate + Reduced-Quinones | EC 1.8.5.2; MetaCyc 1.8.5.2-RXN; also called TQO; thiosulfate dehydrogenase (quinone); thiosulfate oxidoreductase, tetrathionate-forming; thiosulfate:6-decylubiquinone oxidoreductase; obsolete duplicate of rxn17277
rxn35651 | thiosulfate:quinone oxidoreductase | 2 H2S2O3 + Vitamin K1 <=> Tetrathionate + Phytonadiol | EC 1.8.5.2; MetaCyc 1.8.5.2-RXN; also called TQO; thiosulfate dehydrogenase (quinone); thiosulfate oxidoreductase, tetrathionate-forming; thiosulfate:6-decylubiquinone oxidoreductase
rxn35652 | thiosulfate:quinone oxidoreductase | 2 H2S2O3 + p-Benzosemiquinone <=> H+ + Quinol + Tetrathionate | EC 1.8.5.2; MetaCyc 1.8.5.2-RXN; also called TQO; thiosulfate dehydrogenase (quinone); thiosulfate oxidoreductase, tetrathionate-forming; thiosulfate:6-decylubiquinone oxidoreductase; not balanced as written (CI:1)
rxn35653 | thiosulfate:quinone oxidoreductase | 2 H2S2O3 + 2-Demethylmenaquinone 8 <=> Tetrathionate + 2-Demethylmenaquinol 8 | EC 1.8.5.2; MetaCyc 1.8.5.2-RXN; also called TQO; thiosulfate dehydrogenase (quinone); thiosulfate oxidoreductase, tetrathionate-forming; thiosulfate:6-decylubiquinone oxidoreductase
rxn35654 | thiosulfate:quinone oxidoreductase | 2 H2S2O3 + Demethylphylloquinone <=> Tetrathionate + 3-phytyl-1,4-naphtoquinol | EC 1.8.5.2; MetaCyc 1.8.5.2-RXN; also called TQO; thiosulfate dehydrogenase (quinone); thiosulfate oxidoreductase, tetrathionate-forming; thiosulfate:6-decylubiquinone oxidoreductase
rxn35655 | thiosulfate:quinone oxidoreductase | 2 H2S2O3 + Ubiquinone-8 <=> Tetrathionate + Ubiquinol-8 | EC 1.8.5.2; MetaCyc 1.8.5.2-RXN; also called TQO; thiosulfate dehydrogenase (quinone); thiosulfate oxidoreductase, tetrathionate-forming; thiosulfate:6-decylubiquinone oxidoreductase
rxn35656 | thiosulfate:quinone oxidoreductase | 2 H2S2O3 + Ubiquinone-9 <=> Tetrathionate + ubiquinol(9) | EC 1.8.5.2; MetaCyc 1.8.5.2-RXN; also called TQO; thiosulfate dehydrogenase (quinone); thiosulfate oxidoreductase, tetrathionate-forming; thiosulfate:6-decylubiquinone oxidoreductase
rxn35657 | thiosulfate:quinone oxidoreductase | 2 H2S2O3 + Ubidecarenone <=> Tetrathionate + ubiquinol(10) | EC 1.8.5.2; MetaCyc 1.8.5.2-RXN; also called TQO; thiosulfate dehydrogenase (quinone); thiosulfate oxidoreductase, tetrathionate-forming; thiosulfate:6-decylubiquinone oxidoreductase
rxn35658 | thiosulfate:quinone oxidoreductase | 2 H2S2O3 + Vitamin K1 <=> Tetrathionate + Phytonadiol | EC 1.8.5.2; MetaCyc 1.8.5.2-RXN; also called TQO; thiosulfate dehydrogenase (quinone); thiosulfate oxidoreductase, tetrathionate-forming; thiosulfate:6-decylubiquinone oxidoreductase; obsolete duplicate of rxn35651
rxn35659 | thiosulfate:quinone oxidoreductase | 2 H2S2O3 + p-Benzosemiquinone <=> H+ + Quinol + Tetrathionate | EC 1.8.5.2; MetaCyc 1.8.5.2-RXN; also called TQO; thiosulfate dehydrogenase (quinone); thiosulfate oxidoreductase, tetrathionate-forming; thiosulfate:6-decylubiquinone oxidoreductase; not balanced as written (CI:1); obsolete duplicate of rxn35652
rxn35660 | thiosulfate:quinone oxidoreductase | 2 H2S2O3 + 2-Demethylmenaquinone 8 <=> Tetrathionate + 2-Demethylmenaquinol 8 | EC 1.8.5.2; MetaCyc 1.8.5.2-RXN; also called TQO; thiosulfate dehydrogenase (quinone); thiosulfate oxidoreductase, tetrathionate-forming; thiosulfate:6-decylubiquinone oxidoreductase; obsolete duplicate of rxn35653
rxn35661 | thiosulfate:quinone oxidoreductase | 2 H2S2O3 + Demethylphylloquinone <=> Tetrathionate + 3-phytyl-1,4-naphtoquinol | EC 1.8.5.2; MetaCyc 1.8.5.2-RXN; also called TQO; thiosulfate dehydrogenase (quinone); thiosulfate oxidoreductase, tetrathionate-forming; thiosulfate:6-decylubiquinone oxidoreductase; obsolete duplicate of rxn35654
rxn35662 | thiosulfate:quinone oxidoreductase | 2 H2S2O3 + Ubiquinone-8 <=> Tetrathionate + Ubiquinol-8 | EC 1.8.5.2; MetaCyc 1.8.5.2-RXN; also called TQO; thiosulfate dehydrogenase (quinone); thiosulfate oxidoreductase, tetrathionate-forming; thiosulfate:6-decylubiquinone oxidoreductase; obsolete duplicate of rxn35655
rxn35663 | thiosulfate:quinone oxidoreductase | 2 H2S2O3 + Ubiquinone-9 <=> Tetrathionate + ubiquinol(9) | EC 1.8.5.2; MetaCyc 1.8.5.2-RXN; also called TQO; thiosulfate dehydrogenase (quinone); thiosulfate oxidoreductase, tetrathionate-forming; thiosulfate:6-decylubiquinone oxidoreductase; obsolete duplicate of rxn35656
rxn35664 | thiosulfate:quinone oxidoreductase | 2 H2S2O3 + Ubidecarenone <=> Tetrathionate + ubiquinol(10) | EC 1.8.5.2; MetaCyc 1.8.5.2-RXN; also called TQO; thiosulfate dehydrogenase (quinone); thiosulfate oxidoreductase, tetrathionate-forming; thiosulfate:6-decylubiquinone oxidoreductase; obsolete duplicate of rxn35657
rxn47262 | unnamed reaction | 2 H2S2O3 + Quinones <=> Tetrathionate | EC 1.8.5.2; MetaCyc 1.8.5.2-RXN; not balanced as written (MI:C:-6/H:-2/O:-2/R:-4)
rxn16343 | dimethyl sulfide:menaquinone oxidoreductase | H2O + Methyl sulfide + mql7 <=> DMSO + Menaquinol | EC 1.8.5.3; KEGG R09501
rxn19546 | dimethyl sulfide:menaquinone oxidoreductase | DMSO + Menaquinols <=> H2O + Methyl sulfide + Menaquinones | EC 1.8.5.3; MetaCyc DIMESULFREDUCT-RXN; also called DMSO reductase; dimethylsulfoxide reductase
rxn19556 | dimethyl sulfide:menaquinone oxidoreductase | DMSO + Menaquinols <=> H2O + Methyl sulfide + Menaquinones | EC 1.8.5.3; MetaCyc DIMESULFREDUCT-RXN; also called DMSO reductase; dimethylsulfoxide reductase; obsolete duplicate of rxn19546
rxn20673 | sulfide:quinone oxidoreductase | H+ + H2S + ETR-Quinones <=> S + ETR-Quinols | EC 1.8.5.4; MetaCyc R17-RXN; also called sulfide:quinone reductase
rxn20674 | sulfide:quinone oxidoreductase | H+ + H2S + ETR-Quinones <=> S + ETR-Quinols | EC 1.8.5.4; MetaCyc R17-RXN; also called sulfide:quinone reductase; obsolete duplicate of rxn20673
rxn41811 | unnamed reaction | H+ + Sulfite + H2S + ETR-Quinones <=> H2S2O3 + ETR-Quinols | EC 1.8.5.5; MetaCyc RXN-18002
rxn44357 | unnamed reaction | H2O + Sulfite + Menaquinones <=> Sulfate + H+ + Menaquinols | EC 1.8.5.6; MetaCyc RXN-15349
rxn40614 | unnamed reaction | 1,4-dihydroxy-2-methylbenzene => GSH + 6-(glutathion-S-yl)-2-methylhydroquinone | EC 1.8.5.7; MetaCyc RXN0-7010; not balanced as written (MI:C:-20/H:-30/N:-6/O:-12/S:-2|CI:2)
rxn41556 | unnamed reaction | GSH + H+ + H2S + ETR-Quinones <=> S-Sulfanylglutathione + ETR-Quinols | EC 1.8.5.8; MetaCyc RXN-19036